Organism: Corynebacterium urealyticum (strain ATCC 43042 / DSM 7109)

Sub-pathway: L-histidine from 5-phospho-alpha-D-ribose 1-diphosphate
Step 5 of 9: Imidazole glycerol phosphate synthase subunit HisF, gene hisF (cu1169), UniProt B1VH88, EC 4.3.2.10
  5-[(5-phospho-1-deoxy-D-ribulos-1-ylimino)methylamino]-1-(5-phospho-beta-D-ribosyl)imidazole-4-carboxamide + L-glutamine = D-erythro-1-(imidazol-4-yl)glycerol 3-phosphate + 5-amino-1-(5-phospho-beta-D-ribosyl)imidazole-4-carboxamide + L-glutamate + H(+) [RHEA:24793]
  Location: Cytoplasm
  Function: IGPS catalyzes the conversion of PRFAR and glutamine to IGP, AICAR and glutamate. The HisF subunit catalyzes the cyclization activity that produces IGP and AICAR from PRFAR using the ammonia provided by the HisH subunit.
  Evidence for the pathway: by sequence model
Step 6 of 9: Imidazoleglycerol-phosphate dehydratase, gene hisB (cu1174), UniProt B1VH93, EC 4.2.1.19
  D-erythro-1-(imidazol-4-yl)glycerol 3-phosphate = 3-(imidazol-4-yl)-2-oxopropyl phosphate + H2O [RHEA:11040]
  Location: Cytoplasm
  Evidence for the pathway: by sequence model

Pathway: L-histidine biosynthesis (amino-acid biosynthesis) in Corynebacterium urealyticum (strain ATCC 43042 / DSM 7109).
